Relations of Homo sapiens BRCC3 in Comparative Toxicogenomics Database, through Pathway Commons
Pathway Commons computed the links between genes from records about chemicals. Many just mean that two genes share a chemical or a treatment in the cited papers.

BRCC3 has its expression controlled by FGF2 [PMID 37664457]; TP53 [PMID 32905825].
BRCC3 is affected by (+)-catechin [PMID 15465739]; 2,2',4,4'-Tetrabromodiphenyl ether [PMID 31675489]; 2,4,6-tribromophenol [PMID 31675489]; 2,4-dibromophenyl 2,4,6-tribromophenyl ether [PMID 31675489]; 3,3',5,5'-tetrabromobisphenol A [PMID 31675489]; CGP 52608 [PMID 28238834]; Flavonoids analog [PMID 15465739]; N(alpha)-methyl-L-tryptophan [PMID 31054353]; Resveratrol [PMID 23557933]; aflatoxin B1 [PMID 27153756]; amiodarone [PMID 19774075]; benzo[a]pyrene [PMID 27901495]; benzo[a]pyrene diol epoxide I [PMID 26238291]; biphenyl-4-amine [PMID 32905825]; bisphenol A [PMID 22576693, 31675489, 32145629]; bortezomib [PMID 20977926]; cannabidiol [PMID 27932991]; copper(II) sulfate [PMID 19549813]; cyclosporin A [PMID 25562108]; diuron [PMID 35967413]; formaldehyde [PMID 23649840]; gallic acid [PMID 34408198]; ivermectin [PMID 32959892]; methylmercury chloride [PMID 28001369]; nickel sulfate [PMID 22714537].
BRCC3 is affected by piroxicam [PMID 21858171]; polyphenol [PMID 15465739]; potassium chromate [PMID 22714537]; silicon dioxide [PMID 34973136]; sunitinib [PMID 31533062]; titanium dioxide [PMID 34973136]; torcetrapib [PMID 23228038]; urethane [PMID 28818685].
BRCC3 is in a complex with RORA.